Glutaral
Danio rerio, Comparative Toxicogenomics Database, MeSH D005976

Glutaral results in increased expression of mRNA:
- atf4a, hspa5, tnfa (PMID 28236482)

Glutaral results in decreased expression of mRNA:
- casp9, gstm.1, pmaip1 (PMID 28236482)

Glutaral affects the expression of mRNA:
- ddit3 (PMID 28236482)

Glutaral results in increased expression of mRNA alternative form:
- xbp1 (PMID 28236482)

Effects on cell and tissue processes:
- Benzalkonium Compounds promotes the reaction [Glutaral affects the reaction [polihexanide results in increased negative regulation of cell population proliferation]], in Liver, Cell Line (PMID 28236482)
- Benzalkonium Compounds promotes the reaction [Glutaral results in increased negative regulation of cell population proliferation], in Liver, Cell Line (PMID 28236482)
- Benzalkonium Compounds promotes the reaction [polihexanide affects the reaction [Glutaral results in increased negative regulation of cell population proliferation]], in Liver, Cell Line (PMID 28236482)
- Glutaral affects the reaction [polihexanide results in increased negative regulation of cell population proliferation], in Liver, Cell Line (PMID 28236482)
- Glutaral promotes the reaction [Benzalkonium Compounds promotes the reaction [polihexanide results in increased negative regulation of cell population proliferation]], in Liver, Cell Line (PMID 28236482)
- Glutaral promotes the reaction [Benzalkonium Compounds results in increased negative regulation of cell population proliferation], in Liver, Cell Line (PMID 28236482)
- Glutaral promotes the reaction [polihexanide promotes the reaction [Benzalkonium Compounds results in increased negative regulation of cell population proliferation]], in Liver, Cell Line (PMID 28236482)
- Glutaral results in increased negative regulation of cell population proliferation, in Liver, Cell Line (PMID 28236482)
- polihexanide affects the reaction [Glutaral results in increased negative regulation of cell population proliferation], in Liver, Cell Line (PMID 28236482)
- polihexanide promotes the reaction [Benzalkonium Compounds promotes the reaction [Glutaral results in increased negative regulation of cell population proliferation]], in Liver, Cell Line (PMID 28236482)
- polihexanide promotes the reaction [Glutaral promotes the reaction [Benzalkonium Compounds results in increased negative regulation of cell population proliferation]], in Liver, Cell Line (PMID 28236482)
